Organism: Streptococcus pneumoniae (strain 70585)

Member: Glycerol-3-phosphate dehydrogenase [NAD(P)+], gene gpsA (SP70585_2197), UniProt C1CAR8, EC 1.1.1.94
  dihydroxyacetone phosphate + NADH + H(+) => sn-glycerol 3-phosphate + NAD(+) [RHEA:11092]
  dihydroxyacetone phosphate + NADPH + H(+) => sn-glycerol 3-phosphate + NADP(+) [RHEA:11096]
  Location: Cytoplasm
  Evidence for the pathway: by sequence model

Pathway: glycerophospholipid metabolism (membrane lipid metabolism) in Streptococcus pneumoniae (strain 70585).
